SynGO synapse annotation of Pcdh8
GO-CAM causal activity model. Organism: Rattus norvegicus.
Rationale: Fig.6: "Regulation and synaptic localization of Arcadlin protein" Literal: "Arcadlin is naturally expressed in hippocampal neurons and localized at both soma and synapses in association with the marker synaptophysin." The protein seems postsynaptic based on report of dendritic localization, but I chose the safer term 'synapse (GO:0045202)'.. Experimental description: Dissociated cells: "Eight-week-old rats were anesthetized and perfused with ..."

Annotated activities:
1. activity of Pcdh8 [cell-based assay, confocal microscopy, immunodetection assay: PMID 10383464]
   occurs in: synapse (part of hippocampal formation) [PMID 10383464]

Gene products: Pcdh8